MNXR112530: ADP:D-glucose 6-phosphotransferase

Reaction: beta-D-glucose 6-phosphate + H(+) + AMP = beta-D-glucose + ADP
Mass and charge balanced.
Compounds:
- beta-D-glucose 6-phosphate (MNXM1105856; chebi:58247), C6H11O9P, charge -2, SMILES O=P([O-])([O-])OC[C@H]1O[C@@H](O)[C@H](O)[C@@H](O)[C@@H]1O
- H(+) (MNXM1; mnx:PROTON), H, charge 1, SMILES [H+]
- AMP (MNXM728294; chebi:456215), C10H12N5O7P, charge -2, SMILES NC1=NC=NC2=C1N=CN2[C@@H]1O[C@H](COP(=O)([O-])[O-])[C@@H](O)[C@H]1O
- beta-D-glucose (MNXM1364060; chebi:15903), C6H12O6, charge 0, SMILES OC[C@H]1O[C@@H](O)[C@H](O)[C@@H](O)[C@@H]1O
- ADP (MNXM40333; chebi:456216), C10H12N5O10P2, charge -3, SMILES NC1=NC=NC2=C1N=CN2[C@@H]1O[C@H](COP(=O)([O-])OP(=O)([O-])[O-])[C@@H](O)[C@H]1O
EC numbers: 2.7.1.147 (ADP-specific glucose/glucosamine kinase)

The same reaction in each source database:
- KEGG R09086 (ADP:D-glucose 6-phosphotransferase): beta-D-Glucose + ADP <=> beta-D-Glucose 6-phosphate + AMP
- ModelSEED rxn15954 (ADP:D-glucose 6-phosphotransferase; ADP-dependent glucokinase; ADP-specific glucokinase; R09086): ADP + beta-D-Glucose = AMP + 2 H+ + beta-D-Glucose 6-phosphate
- VMH HMR_7747: ADP + Beta-D-Glucose => h + AMP + Beta-D-Glucose-6-Phosphate
